MNXR102329: Aminophospholipid translocase (pail18111Z160), extracellular

Reaction: 1-Phosphatidyl-D-myo-inositol (1-(11Z)-octadecenoyl,2-hexadecanoyl, 18:1(11Z)/16:0) [side 1] + H(+) [side 2] + ADP [side 2] + phosphate [side 2] = 1-Phosphatidyl-D-myo-inositol (1-(11Z)-octadecenoyl,2-hexadecanoyl, 18:1(11Z)/16:0) [side 2] + ATP [side 2] + H2O [side 2]
Mass and charge balanced. Transport between compartments.
Compounds:
- 1-Phosphatidyl-D-myo-inositol (1-(11Z)-octadecenoyl,2-hexadecanoyl, 18:1(11Z)/16:0) (MNXM146483; biggM:pail18111Z160)
- H(+) (MNXM1; mnx:PROTON), H, charge 1, SMILES [H+]
- ADP (MNXM40333; chebi:456216), C10H12N5O10P2, charge -3, SMILES NC1=NC=NC2=C1N=CN2[C@@H]1O[C@H](COP(=O)([O-])OP(=O)([O-])[O-])[C@@H](O)[C@H]1O
- phosphate (MNXM9; chebi:43474), HO4P, charge -2, SMILES [H]OP(=O)([O-])[O-]
- ATP (MNXM3; chebi:30616), C10H12N5O13P3, charge -4, SMILES NC1=NC=NC2=C1N=CN2[C@@H]1O[C@H](COP(=O)([O-])OP(=O)([O-])OP(=O)([O-])[O-])[C@@H](O)[C@H]1O
- H2O (WATER; mnx:WATER), H2O, charge 0, SMILES [H]O[H]

The same reaction in each source database:
- BiGG PAIL18111Z160t (Aminophospholipid translocase (pail18111Z160), extracellular): ADP C10H12N5O10P2 [cytosol] + H+ [cytosol] + Phosphate [cytosol] + 1-Phosphatidyl-D-myo-inositol (1-(11Z)-octadecenoyl,2-hexadecanoyl, 18:1(11Z)/16:0) [extracellular] = ATP C10H12N5O13P3 [cytosol] + H2O H2O [cytosol] + 1-Phosphatidyl-D-myo-inositol (1-(11Z)-octadecenoyl,2-hexadecanoyl, 18:1(11Z)/16:0) [cytosol]
- ModelSEED rxn34427 (Aminophospholipid translocase (pail18111Z160), extracellular; Aminophospholipid translocase (pail18111Z160); R_PAIL18111Z160t): H2O [inside] + ATP [inside] + 1-Phosphatidyl-D-myo-inositol (1-(11Z)-octadecenoyl,2-hexadecanoyl, 18:1(11Z)/16:0) [inside] = ADP [inside] + Phosphate [inside] + H+ [inside] + 1-Phosphatidyl-D-myo-inositol (1-(11Z)-octadecenoyl,2-hexadecanoyl, 18:1(11Z)/16:0) [outside]
